EC 1.15.1.1: superoxide dismutase (BRENDA) (part 26 of 36)
Reaction: 2 superoxide + 2 H+ = O2 + H2O2

pH optimum (continued):
- 7.8 (assay at); Bos taurus, Nuphar lutea, Saccharolobus solfataricus, Kluyveromyces marxianus, Homo sapiens, Trypanosoma cruzi, Fritillaria meleagris, Streptococcus mutans, Phytophthora cinnamomi, Geobacillus sp., Jatropha curcas [Keele 1971, Salin 1982, Dello Russo 1997, Yamano 1999a, Raimondi 2008, Zheng 2007, Ghosh 2009, Mateo 2008, Jevremovic 2010, De Vendittis 2010, Guzman-Deara 2013, Zhu 2013, Soares 2016]
- 8; Methylobacillus sp., Cryptosporidium parvum, Burkholderia pseudomallei, Avicennia marina, Geobacillus sp. EPT3 [Seo 2007, Kang 2008, Cho 2012, Zeinali 2017, Zhu 2014]
- 8 (assay at); Amaranthus hypochondriacus [Montero-Moran 2015]
- 8 (broad pH optimum); Spirometra erinaceieuropaei [Li 2010b]
- 8 (isozyme SODI); Triticum aestivum [Lai 2008]
- 8 (recombinant His-tagged enzyme); Pseudoalteromonas sp. ANT506 [Wang 2016b]
- 8.2 (assay at); Saccharolobus solfataricus, Bos taurus, Panax ginseng [Cannio 2000, Deitrich 2007, Li 2010a]
- 8.2-8.8; Cordyceps militaris [Wang 2005a]
- 8.5 (Mn-SOD); Chersonesometrus fulvipes [Ramanaiah 1992]
- 8.5 (assay at); Rattus norvegicus [Rezg 2008]
- 8.6 (Mn-SOD); Pisum sativum [Sevilla 1982]
- 8.8; Phanerodontia chrysosporium [Oeztuerk 1999]
- 8.9 (Cu,Zn-SOD); Gallus gallus [Ozturk-Urek 2001]
- 8.9 (assay at); Geobacillus stearothermophilus [McAdam 1977a]
- 9; Laternula elliptica, Exiguobacterium sp., Triticum aestivum [Park 2009, Nonaka 2014, Asthir 2011]
- 9 (Mn-SOD); Pseudomonas carboxydohydrogena [An 1997]
- 9 (assay at); Saccharomyces cerevisiae, Bos taurus [Borders 1998, Ramasarma 2015]
- 9.5 (Mn-SOD); Gluconobacter cerinus [Tsukuda 1987]

pH range:
- the decrease of the enzyme activity at acidic pH might be due to the dissociation of dimer into monomer, as the acidic pH favors the monomer formation, whereas the alkaline pH favors the dimer formation. Charge interaction between the subunits are postulated to be a major determinant of CuZn-SOD activity at varying pHs; Pisum sativum [Tuteja 2015]
- 1-11 (activity range, 75% of maximal activity at pH 1.0, 45% at pH 11.0, profile overview); Rhodotorula mucilaginosa [Kan 2017]
- 2-9 (activity range, the enzyme shows 30% of maximal activity at pH 10.0 and is inactive at pH 11.0); Cristaria plicata [Xu 2010]
- 2.2-11.2 (high enzyme activity); Danio rerio [Lin 2009a]
- 3-10 (70% of maximal activity within this range); Stemona tuberosa [Niyomploy 2013]
- 3-11 (pH-profile, overview. Outside the range of 5.0-7.0, activity is rapidly lost); Thermus thermophilus [Liu 2011]
- 3-12 (activity range, over 50% of the maximal activity at pH 6-10, profile overview); Avicennia marina [Zeinali 2017]
- 3-7 (high activity range); Sonneratia alba [Yang 2015]
- 3-9 (Fe-SOD); Megalodesulfovibrio gigas [Dos Santos 2000]
- 4-10 (activity does not change in the pH-range 4-10); Acidilobus saccharovorans [Slutskaya 2012]
- 4-10 (activity range, profile overview); Mycobacterium sp. [Nam 2011]
- 4-11 (activity range, profile overview); Sardinella aurita [Ben Khaled 2014]
- 4-12 (90% of maximal activity at pH 5.6-pH 7.5, 15% at pH 4.0, 60% at pH 12.0, 25°C, pH profile, overview); Aspergillus niger [Dolashki 2008]
- 4-12 (inactivation at pH 2.0, shrap drop of activity below pH 4.0, high activity at pH 4.0-pH 5.0, about 70% of maximal activity at pH 6.0-12.0); Rhodothermus sp. [Wang 2008]
- 5-10; Methylobacillus sp., Thermochaetoides thermophila [Seo 2007, Guo 2008]
- 5-10 (about 70% of maximal activity within this range, 10% at pH 4.0, 40% at pH 11.0); Pisum sativum [Tuteja 2015]
- 5-10 (activity profile, overview); Thermochaetoides thermophila [Zhang 2011]
- 5-10 (activity range, profile overview); Bacillus sp. (in: Bacteria) [Areekit 2011]
- 5-8 (activity range); Deschampsia antarctica [Rojas-Contreras 2015]
- 5-9 (active at); Coxiella burnetii [Brennan 2015]
- 6-10 (activity range, rapid loss of activity above pH 10.0, inactive at pH 5.0 and pH 11.0, profile overview); Oplegnathus fasciatus [Umasuthan 2014]
- 6-10.6 (Mn-SOD); Pisum sativum, Chersonesometrus fulvipes [Sevilla 1982, Ramanaiah 1992]
- 6-11 (70% of maximal activity within this range); Exiguobacterium sp. [Nonaka 2014]
- 6-11 (Mn-SOD); Gluconobacter cerinus [Tsukuda 1987]
- 6-9 (activity range); Curcuma aromatica, Caragana jubata [Kumar 2014, Kumar 2016]
- 6.4-10.9; Homo sapiens [Zheng 2007]
- 6.5-10.2 (activity decreases as pH increases); Geobacillus stearothermophilus [McAdam 1977b]
- 6.5-9 (activity range); Thermoascus aurantiacus [Song 2009]
- 7-10 (maximal activity at pH 7.6, 50% of miximal activity at pH 8.5, inactivation above pH 10.0); Cenchrus americanus [Mahanty 2012]
- 7-11; Scedosporium apiospermum [Lima 2007]
- 7-11 (native and recombinant Cu,Zn-SOD, activity is pH-independent); Aspergillus fumigatus [Holdom 2000]
- 7-12 (over 70% of maximal activity within this range); Burkholderia pseudomallei [Cho 2012]
- 7-9.5; Spirometra erinaceieuropaei [Li 2010b]
- 7-9.5 (optimum pH-range); Cryptosporidium parvum [Kang 2008]
- 7.6-10.5; Bos taurus [Rigo 1977]
- 8-10; Marinomonas sp. [Zheng 2006]
- 8-10.5 (50% of maximal activity at pH 8.0 and pH 10.5); Laternula elliptica [Park 2009]

Temperature optimum:
- about 35% of maximum activity; Marinomonas sp. [Zheng 2006]
- the enzyme is cold-active; Pseudoalteromonas haloplanktis [Merlino 2008]
- 20 °C; Triticum aestivum, Curcuma aromatica [Asthir 2011, Kumar 2014]
- 20 °C (assay at); Panax ginseng [Li 2010a]
- 20 °C (monomeric enzyme); Sus scrofa [Orzolek 2013]
- 20-45 °C (dimeric enzyme, broad optimum); Sus scrofa [Orzolek 2013]
- 21 °C (assay at); Leptopilina boulardi, Leptopilina heterotoma [Colinet 2011]
- 22 °C (assay at room temperature); Homo sapiens, Thermus filiformis, Phytophthora cinnamomi [Gao 2008, Mandelli 2013, Guzman-Deara 2013]
- 24 °C (assay at); Fritillaria meleagris [Jevremovic 2010]
- 25 assay at; Thermus thermophilus [Li 2016c]
- 25 °C; Deschampsia antarctica, Oplegnathus fasciatus [Rojas-Contreras 2015, Umasuthan 2014]
- 25 °C (assay at); Bos taurus, Pisum sativum, Geobacillus stearothermophilus, Zea mays, Photobacterium damselae subsp. piscicida, Pseudomonas carboxydohydrogena, Saccharolobus solfataricus, Saccharomyces cerevisiae, Kluyveromyces marxianus, Homo sapiens, Deinococcus radiodurans, Aspergillus niger, Allium sativum, Acidilobus saccharovorans, Jatropha curcas, Mycobacterium sp., Meretrix meretrix, Sonneratia alba, Geobacillus sp., Rhodotorula mucilaginosa, Geobacillus sp. EPT3 [Keele 1971, Sevilla 1982, McAdam 1977a, McAdam 1977b, Baum 1983, Barnes 1999, An 1997, Cannio 2000, Borders 1998, Yamano 1999a, Raimondi 2008, Zheng 2007, Abreu 2008, Dolashki 2008, Sfaxi 2009, Nedeva 2009, Isarankura-Na-Ayudhya 2010, Slutskaya 2012, Ou-Yang 2013, Nam 2011, Gao 2012, Wang 2013, Zhu 2013, Zeinali 2015, Kan 2017]
- 25 °C (assay at); further papers [Zhu 2014]
- 25-30 °C (assay at); Streptococcus mutans [De Vendittis 2010]
- 25-45 °C (broad optimum); Sonneratia alba [Yang 2015]
- 28 °C (assay at); Saccharolobus solfataricus [Ursby 1999]
- 30 °C (assay at); Bos taurus [Ramasarma 2015]
- 30 °C (recombinant His-tagged enzyme); Pseudoalteromonas sp. ANT506 [Wang 2016b]
- 35 °C; Ulva linza [Zeinali 2015]
- 37 °C; Haliotis discus, Bacillus sp. (in: Bacteria), Burkholderia pseudomallei [Ekanayake 2006, Areekit 2011, Cho 2012]
- 37 °C (assay at); Triticum aestivum, Stemona tuberosa, Amaranthus hypochondriacus, Pisum sativum, Homo sapiens [Lai 2008, Niyomploy 2013, Montero-Moran 2015, Tuteja 2015, Shrestha 2016, Niyomploy 2014]
- 37 °C (native and recombinant Cu,Zn-SOD); Aspergillus fumigatus [Holdom 2000]
- 4 °C; Yersinia enterocolitica, Caragana jubata [Dhar 2013, Kumar 2016]
- 40 °C; Marinomonas sp., Sardinella aurita [Zheng 2006, Ben Khaled 2014]
- 45 °C (Mn-SOD); Chersonesometrus fulvipes [Ramanaiah 1992]
- 5 °C; Exiguobacterium sp. [Nonaka 2014]
- 5-25 °C (no data available above or below); Pseudoalteromonas haloplanktis [Castellano 2006]
- 50 wild-type enzyme SODAp; Aeropyrum pernix [Li 2017]
- 50 °C; Avicennia marina [Zeinali 2017]
- 50 °C (wild-type); Saccharolobus solfataricus [Li 2016a]
- 50-70 °C (recombinant enzyme); Rhodothermus sp. [Wang 2008]
- 55 °C; Thermomyces lanuginosus [Li 2005a]
- 55 °C (recombinant enzyme); Thermoascus aurantiacus [Song 2009]
- 60 °C; Thermochaetoides thermophila [Guo 2008, Haikarainen 2014]
- 60 °C (fusion protein with the N-terminal domain of superoxide dismutase from Geobacillus thermodenitrificans NG80-2); Saccharolobus solfataricus [Li 2016a]
- 60 °C (recombinant enzyme); Thermochaetoides thermophila [Wakadkar 2010, Zhang 2011]
- 70 recombinant fusion enzyme SOD obtained by in vitro reconstitution (Mn-rec ntdSODAp) exhibits improved optimum temperature at 70°C; Aeropyrum pernix [Li 2017]
- 70 °C; Aeropyrum pernix, Acidilobus saccharovorans [Nakamura 2011, Slutskaya 2012]
- 70 °C (about 50% residual activity); Haliotis discus [Ekanayake 2006]
- 80 °C; Thermus thermophilus [Liu 2011]
- 87 °C; Saccharolobus solfataricus [Dello Russo 1997]
- 95 °C (stable, the inaccessibility of a direct activity assay also excludes determination of a pH- or temperature-optimum); Sulfolobus acidocaldarius [Schaefer 1996]

References:
[Keele 1971] Keele, B.B.; McCord, J.M.; Fridovich, I. Further characterization of bovine superoxide dismutase and its isolation from bovine heart (1971), J. Biol. Chem., 246, 2875-2880.
[Sevilla 1982] Sevilla, F.; Lopez-Gorge, J.; del Rio, L.A. Characterization of a manganese superoxide dismutase from the higher plant Pisum sativum (1982), Plant Physiol., 70, 1321-1326.
[Salin 1982] Salin, M.L.; Bridges, S.M. Isolation and characterization of an iron-containing superoxide dismutase from water lily, Nuphar luteum (1982), Plant Physiol., 69, 161-165.
[Rigo 1977] Rigo, A.; Terenzi, M.; Viglino, P.; Calabrese, L.; Cocco, D.; Rotilio, G. The binding of copper ions to copper-free bovine superoxide dismutase. Properties of the protein recombined with increasing amounts of copper ions (1977), Biochem. J., 161, 31-35.
[McAdam 1977a] McAdam, M.E.; Fox, R.A.; Lavelle, F.; Fielden, E.M. A pulse-radiolysis study of the manganese-containing superoxide dismutase from Bacillus stearothermophilus. A kinetic model for the enzyme action (1977), Biochem. J., 165, 71-79.
[McAdam 1977b] McAdam, M.E.; Lavelle, F.; Fox, R.A.; Fielden, E.M. A pulse-radiolysis study of the manganese-containing superoxide dismutase from Bacillus stearothermophilus (1977), Biochem. J., 165, 81-87.
[Tsukuda 1987] Tsukuda, K.; Kido, T.; Ueda, S.; Terakawa, M.; Shimasue, Y.; Soda, K. Isolation and characterization of manganese-containing superoxide dismutase from Gluconobacter cerinus (1987), Agric. Biol. Chem., 51, 3323-3329.
[Baum 1983] Baum, J.A.; Chandlee, J.M.; Scandalios, J.G. Purification and partial characterization of a genetically-defined superoxide dismutase (SOD-1) associated with maize chloroplasts (1983), Plant Physiol., 73, 31-35.
[Ramanaiah 1992] Ramanaiah, M.; Venkaiah, B. Characterization of superoxide dismutase from south indian scorpion venom (1992), Biochem. Int., 26, 113-123.
[Holdom 2000] Holdom, M.D.; Lechenne, B.; Hay, R.J.; Hamilton, A.J.; Monod, M. Production and characterization of recombinant Aspergillus fumigatus Cu,Zn superoxide dismutase and its recognition by immune human sera (2000), J. Clin. Microbiol., 38, 558-562.
[Barnes 1999] Barnes, A.C.; Balebona, M.C.; Horne, M.T.; Ellis, A.E. Superoxide dismutase and catalase in Photobacterium damselae subsp. piscicida and their roles in resistance to reactive oxygen species (1999), Microbiology, 145, 483-494.
[Ozturk-Urek 2001] Ozturk-Urek, R.; Tarhan, L. Purification and characterization of superoxide dismutase from chicken liver (2001), Comp. Biochem. Physiol. B, 128, 205-212.
[An 1997] An, S.S.; Kim, Y.M. Purification and characterization of a manganese-containing superoxide dismutase from a carboxydobacterium, Pseudomonas carboxydohydrogena (1997), Mol. Cells, 7, 730-737.
[Cannio 2000] Cannio, R.; D'Angelo, A.; Rossi, M.; Bartolucci, S. A superoxide dismutase from the archaeon Sulfolobus solfataricus is an extracellular enzyme and prevents the deactivation by superoxide of cell-bound proteins (2000), Eur. J. Biochem., 267, 235-243.
[Dos Santos 2000] Dos Santos, W.G.; Pacheco, I.; Liu, M.Y.; Teixeira, M.; Xavier, A.V.; LeGall, J. Purification and characterization of an iron superoxide dismutase and a catalase from the sulfate-reducing bacterium Desulfovibrio gigas (2000), J. Bacteriol., 182, 796-804.
[Borders 1998] Borders, C.L., Jr.; Bjerrum, M.J.; Schirmer, M.A.; Oliver, S.G. Characterization of recombinant Saccharomyces cerevisiae manganese-containing superoxide dismutase and its H30A and K170R mutants expressed in Escherichia coli (1998), Biochemistry, 37, 11323-11331.
[Li 2005a] Li, D.C.; Gao, J.; Li, Y.L.; Lu, J. A thermostable manganese-containing superoxide dismutase from the thermophilic fungus Thermomyces lanuginosus (2005), Extremophiles, 9, 1-6.
[Castellano 2006] Castellano, I.; Di Maro, A.; Ruocco, M.R.; Chambery, A.; Parente, A.; Di Martino, M.T.; Parlato, G.; Masullo, M.; De Vendittis, E. Psychrophilic superoxide dismutase from Pseudoalteromonas haloplanktis: biochemical characterization and identification of a highly reactive cysteine residue (2006), Biochimie, 88, 1377-1389.
[Zheng 2006] Zheng, Z.; Jiang, Y.H.; Miao, J.L.; Wang, Q.F.; Zhang, B.T.; Li, G.Y. Purification and characterization of a cold-active iron superoxide dismutase from a ssychrophilic bacterium, Marinomonas sp. NJ522 (2006), Biotechnol. Lett., 28, 85-88.
[Ekanayake 2006] Ekanayake, P.M.; Kang, H.; De Zyosa, M.; Jee, Y.; Lee, Y.; Lee, J. Molecular cloning and characterization of Mn-superoxide dismutase from disk abalone (Haliotis discus discus) (2006), Comp. Biochem. Physiol. B, 145B, 318-324.
[Wang 2005a] Wang, Z.; He, Z.; Li, S.; Yuan, Q. Purification and partial characterization of Cu,Zn containing superoxide dismutase from entomogenous fungal species Cordyceps militaris (2005), Enzyme Microb. Technol., 36, 862-869.
[Dello Russo 1997] Dello Russo, A.; Rullo, R.; Nitti, G.; Masullo, M.; Bocchini, V. Iron superoxide dismutase from the archaeon Sulfolobus solfataricus: average hydrophobicity and amino acid weight are involved in the adaptation of proteins to extreme environments (1997), Biochim. Biophys. Acta, 1343, 23-30.
[Schaefer 1996] Schaefer, T.; Boenisch, H.; Kardinahl, S.; Schmidt, C.; Schaefer, G. Three extremely thermostable proteins from Sulfolobuc and a reappraisal of the 'traffic rules' (1996), Biol. Chem., 377, 505-512.
[Yamano 1999a] Yamano, S.; Maruyama, T. An azide-insensitive superoxide dismutase from a hyperthermophilic archaeon, Sulfolobus solfataricus (1999), J. Biochem., 125, 186-193.
[Ursby 1999] Ursby, T.; Adinolfi, B.S.; Al-Karadaghi, S.; De Vendittis, E.; Bocchini, V. Iron superoxide dismutase from the archaeon Sulfolobus solfataricus: analysis of structure and thermostability (1999), J. Mol. Biol., 286, 189-205.
[Deitrich 2007] Deitrich, C.L.; Raab, A.; Pioselli, B.; Thomas-Oates, J.E.; Feldmann, J. Chemical preparation of an isotopically enriched superoxide dismutase and its characterization as a standard for species-specific isotope dilution analysis (2007), Anal. Chem., 79, 8381-8390.
[Raimondi 2008] Raimondi, S.; Uccelletti, D.; Matteuzzi, D.; Pagnoni, U.M.; Rossi, M.; Palleschi, C. Characterization of the superoxide dismutase SOD1 gene of Kluyveromyces marxianus L3 and improved production of SOD activity (2008), Appl. Microbiol. Biotechnol., 77, 1269-1277.
[Zheng 2007] Zheng, J.; Domsic, J.F.; Cabelli, D.; McKenna, R.; Silverman, D.N. Structural and kinetic study of differences between human and Escherichia coli manganese superoxide dismutases (2007), Biochemistry, 46, 14830-14837.
[Abreu 2008] Abreu, I.A.; Hearn, A.; An, H.; Nick, H.S.; Silverman, D.N.; Cabelli, D.E. The kinetic mechanism of manganese-containing superoxide dismutase from Deinococcus radiodurans: a specialized enzyme for the elimination of high superoxide concentrations (2008), Biochemistry, 47, 2350-2356.
[Rezg 2008] Rezg, R.; Mornagui, B.; El-Fazaa, S.; Gharbi, N. Biochemical evaluation of hepatic damage in subchronic exposure to malathion in rats: effect on superoxide dismutase and catalase activities using native PAGE (2008), C. R. Biol., 331, 655-662.
[Lai 2008] Lai, L.S.; Chang, P.C.; Chang, C.T. Isolation and characterization of superoxide dismutase from wheat seedlings (2008), J. Agric. Food Chem., 56, 8121-8129.
[Gao 2008] Gao, F.; Koenitzer, J.R.; Tobolewski, J.M.; Jiang, D.; Liang, J.; Noble, P.W.; Oury, T.D. Extracellular superoxide dismutase inhibits inflammation by preventing oxidative fragmentation of hyaluronan (2008), J. Biol. Chem., 283, 6058-6066.
[Wang 2008] Wang, X.; Yang, H.; Ruan, L.; Liu, X.; Li, F.; Xu, X. Cloning and characterization of a thermostable superoxide dismutase from the thermophilic bacterium Rhodothermus sp. XMH10 (2008), J. Ind. Microbiol. Biotechnol., 35, 133-139.
[Lima 2007] Lima, O.C.; Larcher, G.; Vandeputte, P.; Lebouil, A.; Chabasse, D.; Simoneau, P.; Bouchara, J.P. Molecular cloning and biochemical characterization of a Cu,Zn-superoxide dismutase from Scedosporium apiospermum (2007), Microbes Infect., 9, 558-565.
[Seo 2007] Seo, S.N.; Lee, J.H.; Kim, Y.M. Characterization of an iron- and manganese-containing superoxide dismutase from Methylobacillus sp. strain SK1 DSM 8269 (2007), Mol. Cells, 23, 370-378.
[Dolashki 2008] Dolashki, A.; Abrashev, R.; Stevanovic, S.; Stefanova, L.; Ali, S.A.; Velkova, L.; Hristova, R.; Angelova, M.; Voelter, W.; Devreese, B.; Van Beeumen, J.; Dolashka-Angelova, P. Biochemical properties of Cu/Zn-superoxide dismutase from fungal strain Aspergillus niger 26 (2008), Spectrochim. Acta A. Mol. Biomol. Spectrosc., 71, 975-983.
[Sfaxi 2009] Sfaxi, I.H.; Ferraro, D.; Fasano, E.; Pani, G.; Limam, F.; Marzouki, M.N. Inhibitory effects of a manganese superoxide dismutase isolated from garlic (Allium sativum L.) on in vitro tumoral cell growth (2009), Biotechnol. Prog., 25, 257-264.
[Lin 2009a] Lin, C.T.; Tseng, W.C.; Hsiao, N.W.; Chang, H.H.; Ken, C.F. Characterization, molecular modelling and developmental expression of zebrafish manganese superoxide dismutase (2009), Fish Shellfish Immunol., 27, 318-324.
[Park 2009] Park, H.; Ahn, I.Y.; Lee, J.K.; Shin, S.C.; Lee, J.; Choy, E.J. Molecular cloning, characterization, and the response of manganese superoxide dismutase from the Antarctic bivalve Laternula elliptica to PCB exposure (2009), Fish Shellfish Immunol., 27, 522-528.
[Nedeva 2009] Nedeva, T.; Dolashka-Angelova, P.; Moshtanska, V.; Voelter, W.; Petrova, V.; Kujumdzieva, A. Purification and partial characterization of Cu/Zn superoxide dismutase from Kluyveromyces marxianus yeast (2009), J. Chromatogr. B, 877, 3529-3536.
[Ghosh 2009] Ghosh, K.; Tyagi, N.; Kumar, P.; Singh, U.P.; Goel, N. Stabilization of Mn(II) and Mn(III) in mononuclear complexes derived from tridentate ligands with N(2)O donors: Synthesis, crystal structure, superoxide dismutase activity and DNA interaction studies (2009), J. Inorg. Biochem., 104, 9-18.
[Song 2009] Song, N.N.; Zheng, Y.; E, S.J.; Li, D.C. Cloning, expression, and characterization of thermostable manganese superoxide dismutase from Thermoascus aurantiacus var. levisporus (2009), J. Microbiol., 47, 123-130.
[Mateo 2008] Mateo, H.; Marin, C.; Perez-Cordon, G.; Sanchez-Moreno, M. Purification and biochemical characterization of four iron superoxide dismutases in Trypanosoma cruzi (2008), Mem. Inst. Oswaldo Cruz, 103, 271-276.
[Guo 2008] Guo, F.X.; Shi-Jin, E.; Liu, S.A.; Chen, J.; Li, D.C. Purification and characterization of a thermostable MnSOD from the thermophilic fungus Chaetomium thermophilum (2008), Mycologia, 100, 375-380.
[Kang 2008] Kang, J.M.; Cheun, H.I.; Kim, J.; Moon, S.U.; Park, S.J.; Kim, T.S.; Sohn, W.M.; Na, B.K. Identification and characterization of a mitochondrial iron-superoxide dismutase of Cryptosporidium parvum (2008), Parasitol. Res., 103, 787-795.
[Merlino 2008] Merlino, A.; Russo Krauss, I.; Castellano, I.; De Vendittis, E.; Vergara, A.; Sica, F. Crystallization and preliminary X-ray diffraction studies of a psychrophilic iron superoxide dismutase from Pseudoalteromonas haloplanktis (2008), Protein Pept. Lett., 15, 415-418.
[Wakadkar 2010] Wakadkar, S.; Zhang, L.Q.; Li, D.C.; Haikarainen, T.; Dhavala, P.; Papageorgiou, A.C. Expression, purification and crystallization of Chaetomium thermophilum Cu,Zn superoxide dismutase (2010), Acta Crystallogr. Sect. F, 66, 1089-1092.
[Jevremovic 2010] Jevremovic, S.; Petric, M.; Zivkovic, S.; Trifunovic, M.; Subotic, A. Superoxide dismutase activity and isoenzyme profiles in bulbs of snakes head fritillary in response to cold treatment (2010), Arch. Biol. Sci., 62, 553-558.
[Li 2010a] Li, H.Y.; Zhao, Y.; Cao, Y.; Wang, W.N.; Zhao, D.Q. Purification and characterization of a superoxide dismutase from Panax ginseng (2010), Biomed. Chromatogr., 24, 1203-1207.
[Zhang 2011] Zhang, L.Q.; Guo, F.X.; Xian, H.Q.; Wang, X.J.; Li, A.N.; Li, D.C. Expression of a novel thermostable Cu, Zn-superoxide dismutase from Chaetomium thermophilum in Pichia pastoris and its antioxidant properties (2011), Biotechnol. Lett., 33, 1127-1132.
[Liu 2011] Liu, J.; Yin, M.; Zhu, H.; Lu, J.; Cui, Z. Purification and characterization of a hyperthermostable Mn-superoxide dismutase from Thermus thermophilus HB27 (2011), Extremophiles, 15, 221-226.
[Nakamura 2011] Nakamura, T.; Torikai, K.; Uegaki, K.; Morita, J.; Machida, K.; Suzuki, A.; Kawata, Y. Crystal structure of the cambialistic superoxide dismutase from Aeropyrum pernix K1 - insights into the enzyme mechanism and stability (2011), FEBS J., 278, 598-609.
[Xu 2010] Xu, H.H.; Ma, H.; Hu, B.Q.; Lowrie, D.B.; Fan, X.Y.; Wen, C.G. Molecular cloning, identification and functional characterization of a novel intracellular Cu-Zn superoxide dismutase from the freshwater mussel Cristaria plicata (2010), Fish Shellfish Immunol., 29, 615-622.
[Isarankura-Na-Ayudhya 2010] Isarankura-Na-Ayudhya, C.; Yainoy, S.; Tantimongcolwat, T.; Buelow, L.; Prachayasittikul, V. Engineering of a novel chimera of superoxide dismutase and Vitreoscilla hemoglobin for rapid detoxification of reactive oxygen species (2010), J. Biosci. Bioeng., 110, 633-637.
[De Vendittis 2010] De Vendittis, A.; Amato, M.; Mickniewicz, A.; Parlato, G.; De Angelis, A.; Castellano, I.; Rullo, R.; Riccitiello, F.; Rengo, S.; Masullo, M.; De Vendittis, E. Regulation of the properties of superoxide dismutase from the dental pathogenic microorganism Streptococcus mutans by iron- and manganese-bound co-factor (2010), Mol. Biosyst., 6, 1973-1982.
[Li 2010b] Li, A.H.; Na, B.K.; Ahn, S.K.; Cho, S.H.; Pak, J.H.; Park, Y.K.; Kim, T.S. Functional expression and characterization of a cytosolic copper/zinc-superoxide dismutase of Spirometra erinacei (2010), Parasitol. Res., 106, 627-635.
[Slutskaya 2012] Slutskaya, E.S.; Bezsudnova, E.Y.; Mardanov, A.V.; Safenkova, I.V.; Kleimenov, S.Y.; Chebotareva, N.A.; Gumerov, V.M.; Ravin, N.V.; Skryabin, K.G.; Popov, V.O. Iron-dependent superoxide dismutase from novel thermoacidophilic crenarchaeon Acidilobus saccharovorans: from gene to active enzyme (2012), Biochemistry (Moscow), 77, 1368-1376.
[Haikarainen 2014] Haikarainen, T.; Frioux, C.; Zhnag, L.Q.; Li, D.C.; Papageorgiou, A.C. Crystal structure and biochemical characterization of a manganese superoxide dismutase from Chaetomium thermophilum (2014), Biochim. Biophys. Acta, 1844, 422-429.
[Ou-Yang 2013] Ou-Yang, C.; Cai, F.; Gao, S.; Niu, B.; Wang, S.; Chen, F. Cloning, overexpression, purification, and characterization of a new iron superoxide dismutase from Jatropha curcas (2013), Biotechnol. Appl. Biochem., 59, 338-345.
[Nonaka 2014] Nonaka, K.; Yoon, K.S.; Ogo, S. Biochemical characterization of psychrophilic Mn-superoxide dismutase from newly isolated Exiguobacterium sp. OS-77 (2014), Extremophiles, 18, 363-373.
[Mahanty 2012] Mahanty, S.; Kaul, T.; Pandey, P.; Reddy, R.A.; Mallikarjuna, G.; Reddy, C.S.; Sopory, S.K.; Reddy, M.K. Biochemical and molecular analyses of copper-zinc superoxide dismutase from a C4 plant Pennisetum glaucum reveals an adaptive role in response to oxidative stress (2012), Gene, 505, 309-317.
[Asthir 2011] Asthir, B.; Koundal, A.; Bains, N.S. Kinetic properties of cell wall bound superoxide dismutase in leaves of wheat (Triticum aestivum L.) following stripe rust (Puccinia striiformis) infection (2011), Indian J. Biochem. Biophys., 48, 341-345.
[Areekit 2011] Areekit, S.; Kanjanavas, P.; Khawsak, P.; Pakpitchareon, A.; Potivejkul, K.; Chansiri, G.; Chansiri, K. Cloning, expression, and characterization of thermotolerant manganese superoxide dismutase from Bacillus sp. MHS47 (2011), Int. J. Mol. Sci., 12, 844-856.
[Colinet 2011] Colinet, D.; Cazes, D.; Belghazi, M.; Gatti, J.L.; Poirie, M. Extracellular superoxide dismutase in insects: characterization, function, and interspecific variation in parasitoid wasp venom (2011), J. Biol. Chem., 286, 40110-40121.
[Nam 2011] Nam, J.S.; Yoon, J.H.; Lee, H.I.; Kim, S.W.; Ro, Y.T. Molecular cloning, purification, and characterization of a superoxide dismutase from a fast-growing Mycobacterium sp. strain JC1 DSM 3803 (2011), J. Microbiol., 49, 399-406.
[Cho 2012] Cho, M.H.; Shin, Y.W.; Chun, J.H.; Hong, K.J.; Na, B.K.; Rhie, G.E.; Seong, B.L.; Yoo, C.K. Expression and characterization of an iron-containing superoxide dismutase from Burkholderia pseudomallei (2012), J. Microbiol., 50, 1029-1033.
[Mandelli 2013] Mandelli, F.; Franco Cairo, J.P.; Citadini, A.P.; Buechli, F.; Alvarez, T.M.; Oliveira, R.J.; Leite, V.B.; Paes Leme, A.F.; Mercadante, A.Z.; Squina, F.M. The characterization of a thermostable and cambialistic superoxide dismutase from Thermus filiformis (2013), Lett. Appl. Microbiol., 57, 40-46.
[Gao 2012] Gao, X.; He, C.; Liu, H.; Li, H.; Zhu, D.; Cai, S.; Xia, Y.; Wang, Y.; Yu, Z. Intracellular Cu/Zn superoxide dismutase (Cu/Zn-SOD) from hard clam Meretrix meretrix: its cDNA cloning, mRNA expression and enzyme activity (2012), Mol. Biol. Rep., 39, 10713-10722.
[Dhar 2013] Dhar, M.S.; Gupta, V.; Virdi, J.S. Detection, distribution and characterization of novel superoxide dismutases from Yersinia enterocolitica Biovar 1A (2013), PLoS ONE, 8, e63919.
[Niyomploy 2013] Niyomploy, P.; Boonsombat, R.; Karnchanatat, A.; Sangvanich, P. A superoxide dismutase purified from the roots from Stemona tuberosa (2013), Prep. Biochem. Biotechnol., 12, 663-679.
[Wang 2013] Wang, F.; Wu, Q.; Zhang, Z.; Chen, S.; Zhou, R. Cloning, expression, and characterization of iron superoxide dismutase in Sonneratia alba, a highly salt tolerant mangrove tree (2013), Protein J., 32, 259-265.
[Guzman-Deara 2013] Guzman-Deara, J.; Reyes-De la Cruz, H.; Beltran-Pena, E.M.; Castro-Mercado, E.; Garcia-Pineda, E. Identification and characterization of superoxide dismutase in Phytophthora cinnamomi (2013), Protoplasma, 250, 779-785.
[Orzolek 2013] Orzolek, A.; Wysocki, P.; Strzezek, J.; Kordan, W. Superoxide dismutase (SOD) in boar spermatozoa: purification, biochemical properties and changes in activity during semen storage (16?C) in different extenders (2013), Reprod. Biol., 13, 34-40.
[Zhu 2013] Zhu, Y.; Wang, G.; Ni, H.; Xiao, A.; Cai, H. Cloning and characterization of a new manganese superoxide dismutase from deep-sea thermophile Geobacillus sp. EPT3 (2013), World J. Microbiol. Biotechnol., 30, 1347-1357.
[Li 2016a] Li, M.; Zhu, L.; Wang, W. Improving the thermostability and stress tolerance of an archaeon hyperthermophilic superoxide dismutase by fusion with a unique N-terminal domain (2016), Springerplus, 5, 241.
[Oeztuerk 1999] Oeztuerk, R.; Bozkaya, L.; Atav, E.; Saglam, N.; Tarhan, L. Purification and characterization of superoxide dismutase from Phanerochaete chrysosporium (1999), Enzyme Microb. Technol., 25, 392-399 .
[Rojas-Contreras 2015] Rojas-Contreras, J.A.; de la Rosa, A.P.; De Leon-Rodriguez, A. Expression and characterization of a recombinant psychrophilic Cu/Zn superoxide dismutase from Deschampsia antarctica E. Desv. [Poaceae] (2015), Appl. Biochem. Biotechnol., 175, 3287-3296 .
[Montero-Moran 2015] Montero-Moran, G.M.; Sampedro, J.G.; Saab-Rincon, G.; Cervantes-Gonzalez, M.A.; Huerta-Ocampo, J.A.; De Leon-Rodriguez, A.; Barba de la Rosa, A.P. Biochemical and molecular characterization of a novel Cu/Zn superoxide dismutase from Amaranthus hypochondriacus L. an intrinsically disordered protein (2015), Appl. Biochem. Biotechnol., 176, 2328-2345 .
[Ben Khaled 2014] Ben Khaled, H.; Ktari, N.; Siala, R.; Hmidet, N.; Bayoudh, A.; Nasri, M.; Ghorbel, S. A heat-stable Cu/Zn superoxide dismutase from the viscera of sardinelle (Sardinella aurita) purification and biochemical characterization (2014), Biologia (Poland), 69, 1770-1776 .
[Li 2017] Li, M.; Guo, S.; Li, X.; Wang, Q.; Zhu, L.; Yin, C.; Wang, W. Engineering a highly thermostable and stress tolerant superoxide dismutase by N-terminal modification and metal incorporation (2017), Biotechnol. Bioprocess Eng., 22, 725-733 .
[Tuteja 2015] Tuteja, N.; Mishra, P.; Yadav, S.; Tajrishi, M.; Baral, S.; Sabat, S.C. Heterologous expression and biochemical characterization of a highly active and stable chloroplastic CuZn-superoxide dismutase from Pisum sativum (2015), BMC Biotechnol., 15, 3-3 .
[Brennan 2015] Brennan, R.E.; Kiss, K.; Baalman, R.; Samuel, J.E. Cloning, expression, and characterization of a Coxiella burnetii Cu/Zn superoxide dismutase (2015), BMC Microbiol., 15, 99 .
[Umasuthan 2014] Umasuthan, N.; Bathige, S.D.; Thulasitha, W.S.; Qiang, W.; Lim, B.S.; Lee, J. Characterization of rock bream (Oplegnathus fasciatus) cytosolic Cu/Zn superoxide dismutase in terms of molecular structure, genomic arrangement, stress-induced mRNA expression and antioxidant function (2014), Comp. Biochem. Physiol. B, 176, 18-33 .
[Zeinali 2017] Zeinali, F.; Homaei, A.; Kamrani, E. Identification and kinetic characterization of a novel superoxide dismutase from Avicennia marina an antioxidant enzyme with unique features (2017), Int. J. Biol. Macromol., 105, 1556-1562 .
[Zeinali 2015] Zeinali, F.; Homaei, A.; Kamrani, E. Sources of marine superoxide dismutases characteristics and applications (2015), Int. J. Biol. Macromol., 79, 627-637 .
[Yang 2015] Yang, E.; Yi, S.; Bai, F.; Niu, D.; Zhong, J.; Wu, Q.; Chen, S.; Zhou, R.; Wang, F. Cloning, characterization and expression pattern analysis of a cytosolic copper/zinc superoxide dismutase (SaCSD1) in a highly salt tolerant mangrove (Sonneratia alba) (2015), Int. J. Mol. Sci., 17, E4 .
[Wang 2016b] Wang, Q.F.; Wang, Y.F.; Hou, Y.H.; Shi, Y.L.; Han, H.; Miao, M.; Wu, Y.Y.; Liu, Y.P.; Yue, X.N.; Li, Y.J. Cloning, expression and biochemical characterization of recombinant superoxide dismutase from Antarctic psychrophilic bacterium Pseudoalteromonas sp. ANT506 (2016), J. Basic Microbiol., 56, 753-761 .
[Kan 2017] Kan, G.; Wen, H.; Wang, X.; Zhou, T.; Shi, C. Cloning and characterization of iron-superoxide dismutase in Antarctic yeast strain Rhodotorula mucilaginosa AN5 (2017), J. Basic Microbiol., 57, 680-690 .
[Ramasarma 2015] Ramasarma, T.; Rao, A.V.; Devi, M.M.; Omkumar, R.V.; Bhagyashree, K.S.; Bhat, S.V. New insights of superoxide dismutase inhibition of pyrogallol autoxidation (2015), Mol. Cell. Biochem., 400, 277-285 .
[Shrestha 2016] Shrestha, P.; Yun, J.H.; Kim, W.T.; Kim, T.Y.; Lee, W. Cloning, purification, and characterization of recombinant human extracellular superoxide dismutase in SF9 insect cells (2016), Mol. Cells, 39, 242-249 .
[Niyomploy 2014] Niyomploy, P.; Boonsombat, R.; Karnchanatat, A.; Sangvanich, P. A superoxide dismutase purified from the roots from Stemona tuberosa (2014), Prep. Biochem. Biotechnol., 44, 663-679 .
[Kumar 2014] Kumar, A.; Kaachra, A.; Bhardwaj, S.; Kumar, S. Copper, zinc superoxide dismutase of Curcuma aromatica is a kinetically stable protein (2014), Process Biochem., 49, 1288-1296 .
[Kumar 2016] Kumar, A.; Sharma, M.; Bhardwaj, P.; Vats, S.; Singh, D.; Kumar, S. Copper, zinc superoxide dismutase from Caragana jubata a thermostable enzyme that functions under a broad pH and temperature window (2016), Process Biochem., 51, 1434-1444 .
[Li 2016c] Li, H.; Feng, Z.; Sun, Y.; Ning, S.; Zhou, W.; Liu, A.; Pan, F.; Zhao, X.; Zhu, H.; Lu, J. Engineering a thermostable iron superoxide dismutase based on manganese superoxide dismutase from Thermus thermophilus (2016), Process Biochem., 51, 39-47 .
[Zhu 2014] Zhu, Y.; Wang, G.; Ni, H.; Xiao, A.; Cai, H. Cloning and characterization of a new manganese superoxide dismutase from deep-sea thermophile Geobacillus sp. EPT3 (2014), World J. Microbiol. Biotechnol., 30, 1347-1357 .
[Soares 2016] Soares, A.; Oliveira, J.; Gondim, D.; Domingues, D.; Machado, O.; Jacinto, T. Assessment of stress-related enzymes in response to either exogenous salicylic acid or methyl jasmonate in Jatropha curcas L. leaves, an attractive plant to produce biofuel (2016), South Afr. J. Bot., 105, 163-168 .